Organism: Shewanella amazonensis (strain ATCC BAA-1098 / SB2B)

Sub-pathway: D-glycero-alpha-D-manno-heptose 7-phosphate and D-glycero-beta-D-manno-heptose 7-phosphate from sedoheptulose 7-phosphate
Step 1 of 1: Phosphoheptose isomerase, gene gmhA (Sama_3356), UniProt A1SB02, EC 5.3.1.28
  2 D-sedoheptulose 7-phosphate = D-glycero-alpha-D-manno-heptose 7-phosphate + D-glycero-beta-D-manno-heptose 7-phosphate [RHEA:27489]
  Cofactors: Zn(2+)
  Location: Cytoplasm
  Evidence for the pathway: by sequence model

Pathway: D-glycero-D-manno-heptose 7-phosphate biosynthesis (carbohydrate biosynthesis) in Shewanella amazonensis (strain ATCC BAA-1098 / SB2B).
